SynGO synapse annotation of Kctd8
Organism: Mus musculus
Type: Gene Ontology causal activity model
Rationale: - K+-channel tetramerization domain-containing proteins (KCTDs) are auxiliary GABAB receptor (GBR) subunits. - Experiments were performed at the synaptic connection from medial habenula (MHb) to interpeduncular nucleus (IPN). -Using pre-embedding immunogold labelling, imaged with TEM, KCTD8 showed some localization at the active zone membrane whereas the majority was localized at the presynaptic plasma membrane at more than 50nm from active zone (Fig. 3c). - Absence of KCTD12b leads to an increased presence of KCTD8 at active zone (Fig. 7). Experimental description: Wild-type C57BL/6J mice(Jax, Bar Harbor, ME; #000664) purchased from Jackson Laboratory. BTB/POZ domain-containing protein KCTD8. Antibody: rabbit anti-KCTD8 (1 ug/ul, Bettler lab, Univ. Basel)
Gene products: Kctd8

Annotated activities:
1. activity of Kctd8 [PMID 33913808]
   occurs in: presynaptic active zone membrane [PMID 33913808]